YDL199C (SGD:S000002358)
Organism: Saccharomyces cerevisiae S288C
Type: Gene Ontology causal activity model

Annotated activities:
- YDL199C acts in transmembrane transport [sequence similarity: PMID 17587872]
- YDL199C has transmembrane transporter activity [sequence similarity: PMID 17587872]
Other statements:
- YDL199C (located in fungal-type vacuole membrane) [high throughput direct assay: PMID 26928762]
- YDL199C (located in membrane) [sequence similarity: PMID 17587872]